Possible Homo sapiens genes, matched automatically to the figure's text: ELANE, APAF1, CASP9

Caption: Autophagy serves as an essential neuroprotective pathway in response to mitochondrial dysfunction and oxidative stress. In neurodegenerative diseases, AD, PD, and stroke, mitochondrial dysfunction accumulates due to aging, genetic abnormalities, environmental damage (such as pesticides), or neuroinflammation (which induces excessive production of nitric oxide, among others), resulting in decreased oxidative phosphorylation, and accumulation of mtDNA damage. There are also increases in protein damage, including protein oxidation and formation of HNE-protein adducts. Whether absolute levels of ROS are directly correlated with aging process is debatable. Emerging evidence indicated that transient or moderate ROS elevation may trigger response in ER stress and mitochondrial unfolded protein response pathways, as well as adaptations mediated by HIF, NRF2 and other transcription factor-regulated mechanisms (such as Apaf1 and Caspase-9 dependent mitochondria to nuclear signaling). Therefore, a systemic decrease of ROS is unlikely to be the best approach to delay aging and age related neurodegeneration. Clearance of damaged proteins and organelles are dependent on the autophagy process, which involve double membrane vesicles encircling these damaged intracellular materials and sending them to be degraded. It has been hypothesized that dysfunction of autophagy promotes neurodegeneration and enhancement of autophagy may be neuroprotective.
Paper: The Role of Autophagy, Mitophagy and Lysosomal Functions in Modulating Bioenergetics and Survival in the Context of Redox and Proteotoxic Damage: Implications for Neurodegenerative Diseases. Matthew Redmann, et al. Aging Dis. 2016 Mar;7(2):150-162. PMC4809607, F1
Pathway figure: Autophagy serves as an essential neuroprotective pathway in response to mitochondrial dysfunction and oxidative stress
